6-Methylsalicylate (cpd01728) in ModelSEED biochemistry

formula C8H7O3, charge -1, mass 151.0; SMILES Cc1cccc(O)c1C(=O)[O-]; InChIKey HCJMNOSIAGSZBM-UHFFFAOYSA-M

Synonyms: 2,6-cresotate; 2-Hydroxy-6-methylbenzoic acid; 2-hydroxy-6-methylbenzoate; 6-Methyl 2-hydroxybenzenecarboxylate; 6-Methyl-2-hydroxybenzenecarboxylate; 6-Methylsalicylic acid; 6-hydroxy-o-toluate; Methylsalicylic acid

KEGG C02657; MetaCyc CPD-637; ChEBI 36658

Formed in:
- NADPH + Acetyl-CoA + 3 H+ + 3 Malonyl-CoA => H2O + NADP + 4 CoA + 3 CO2 + 6-Methylsalicylate (rxn07218, EC 2.3.1.165)
Consumed in:
- H+ + 6-Methylsalicylate => CO2 + m-Cresol (rxn02546, EC 4.1.1.52)
- 4 CoA + 3 CO2 + 6-Methylsalicylate => NADPH + Acetyl-CoA + H+ + 3 Malonyl-CoA (rxn05019, EC 2.3.1.165)